TCF7 (transcription factor 7 (T-cell specific, HMG-box))
Signalling relations curated in SPIKE. Organism: Homo sapiens.

Member of: LEF/TCFs (family)
Interacts with: CTNNB1 (Y2H) [PMID 16442529, 17143293]; BCR (IP) [PMID 16442529]